E3s and DUBs in NAFLD-related ERS, mitochondrial malfunction, and lipid autophagy
The role of ubiquitination and deubiquitination in the pathogenesis of non-alcoholic fatty liver disease. Lihui Zhang, et al. Front Immunol. 2025;16(NA). PMC12021615, F3

The role of E3s and DUBs in NAFLD-related ERS, mitochondrial malfunction, and lipid autophagy. (1) E3 ubiquitin ligases CHIP and Nedd4L can ubiquitinate and degrade TXNIP in the endoplasmic reticulum stress pathway, inhibiting liver lipid deposition, inflammation, and fibrosis. TRIB3 recruits E3 ubiquitin ligase TRIM8 to degrade HNF4α and prevent NAFLD. E3 ubiquitin ligase Gp78 catalyzes the ubiquitination and degradation of unfolded proteins in the endoplasmic reticulum, relieving endoplasmic reticulum stress and inhibiting NASH and HCC. (2) The deubiquitinase USP14 deubiquitinates both FASN and HSP90AA1, boosting TG production and mitochondrial dysfunction, aggravating liver steatosis, inflammation, and fibrosis. Miz1, which promotes mitochondrial autophagy, can be degraded by ubiquitination, thereby inhibiting mitochondrial autophagy and exacerbating NASH. (3) HMGB1 promotes lipid autophagy, degrades lipid droplets, and helps to avoid NAFLD. In NAFLD, HMGB1 can be ubiquitinated and degraded by E3 ubiquitin ligase RNF186, thereby promoting the development of NAFLD

Text mining of the figure suggests these Homo sapiens genes: TRIB3, HNF4A, EIF2A, TXNIP, NEDD4L, TG, CYP2E1, FASN, HSP90AA1, RNF186, HMGB1, USP14
